Organism: Homo sapiens

Receptors in cell-cell communication lists:
- RACK1 (Small ribosomal subunit protein RACK1): listed by CellTalkDB, LIANA consensus; PMID 11733189

Ligand: AGTRAP
Protein name: Type-1 angiotensin II receptor-associated protein